Ribosome synthesis and growth rate
Control of rRNA Synthesis in Escherichia coli: a Systems Biology Approach  . Patrick P. Dennis, et al. Microbiol Mol Biol Rev. 2004 Dec;68(4):639-668. PMC539008, F10

Ribosome synthesis and growth rate. The states of the feedback loop that connects ribosome function and ribosome production to achieve an optimal growth rate in minimal (A) and rich (B) nutrient environments are illustrated. When the system is in balance, expanded growth and the rate of production of new ribosomes are tuned to the cellular capacity to increase the supply of amino acids and other substrates required to support protein synthesis. In the two examples, the concentrations of cellular components within the feedback circuit (amino acids, ppGpp, free RNA polymerase, and Fis) are indicated by the sizes of the ovals. The fluxes at different steps in the circuit (supply of amino acids, production of ppGpp, interaction of free RNA polymerase with the rrn P1 and P2 promoters, and ribosome biogenesis pathway) are indicated by the sizes of the arrows. During growth in minimal medium, where ribosome function is suboptimal, both ppGpp hydrolyase and ppGpp synthetase activities are produced from expression of the spoT gene, and ppGpp accumulates. During growth in rich medium, where ribosome function is optimal, only ppGpp hydrolyase is produced, and ppGpp does not accumulate. The relative strengths of the rrn P1 and P2 promoters (Vmax/Km) are illustrated by the sizes of the promoter rectangles. Important interactions are illustrated as solid lines connecting components. For example, during slow growth in nutritionally poor medium, the high concentration of ppGpp binds to the RNA polymerase and (i) inhibits the production of the rrn P1 transcriptional activator Fis and (ii) reduces the rrn P1 promoter strength (Vmax/Km). During rapid growth in rich medium, where the ppGpp concentration is low, Fis accumulates and activates the P1 promoter. For details, see the text. The ppGpp hydrolyase and PSII ppGpp synthetase are alternative activities encoded by the spoT gene.
